Reaction: a ganglioside GD1b (d18:1(4E)) (MNXM1103866) + N-acetylneuraminate (MNXM1106046) = a ganglioside GT1b (d18:1(4E)) (MNXM732820) + H2O (WATER)
Not balanced or not checked.

The same reaction in each source database:
- KEGG: GT1b + H2O <=> GD1b + N-Acetylneuraminate
- Rhea: a ganglioside GT1b (d18:1(4E)) + H2O = a ganglioside GD1b (d18:1(4E)) + N-acetylneuraminate
- ModelSEED: H2O + GT1b = Neu5Ac + GD1b

Names: R05117; exo-alpha-sialidase
EC numbers: 3.2.1.18 (exo-alpha-sialidase)
Source identifiers: KEGG R05117, Rhea 47860, ModelSEED rxn03467
MetaNetX MNXR149137
